Tyramine
Drosophila melanogaster, Comparative Toxicogenomics Database, MeSH D014439

Interactions in context:
- SLC18A2 protein alternative form affects the transport of Tyramine (PMID 15849736)
